1-deoxy-D-xylulose-5-phosphate synthase (gene DXS, UniProt Q6G0D4, HMDBP13143); also called 1-deoxyxylulose-5-phosphate synthase, DXP synthase, DXPS

Organism: Bartonella quintana str. Toulouse
EC: 2.2.1.7
Specific function: Catalyzes the acyloin condensation reaction between C atoms 2 and 3 of pyruvate and glyceraldehyde 3-phosphate to yield 1-deoxy-D-xylulose-5-phosphate (DXP).
Domains: Transket_pyr (PF02779), Transketolase_C (PF02780), DXP_synthase_N (PF13292)

Pathways:
1-deoxy-D-xylulose 5-phosphate biosynthesis; Biosynthesis of secondary metabolites (map01110); Terpenoid backbone biosynthesis (map00900); Thiamine metabolism (map00730)

Gene Ontology:
Biological process: terpenoid biosynthetic process; thiamine biosynthetic process; 1-deoxy-D-xylulose 5-phosphate biosynthetic process
Molecular function: magnesium ion binding; thiamine pyrophosphate binding; 1-deoxy-D-xylulose-5-phosphate synthase activity

References:
PMID 15210978